Pathway figure: Schematic summary of the most common mutations found in melanoma patients
Paper: Gene Therapy for Advanced Melanoma: Selective Targeting and Therapeutic Nucleic Acids. Joana R. Viola, et al. J Drug Deliv. 2013;2013:897348. PMC3619548, F1
Automatic matches of the figure's words to Homo sapiens gene names (unchecked): PTEN, BRAF, CDKN2A

Caption: Schematic summary of the most common mutations found in melanoma patients. The most common risk for melanoma is UV, and most DNA alterations are typically UV-induced. Family history of melanoma accounts for a two-fold risk increase, through mutations at the level of CDKN2A gene. These often affect the tumor suppressors p16INK4a or p14ARF, which have roles in the cell cycle and apoptosis, respectively. On the other hand, there is the RAS/RAF signaling pathway, which importance is underlined by the fact that exclusively NRAS or BRAF is mutated in melanoma. However, the presence of BRAF mutations in benign nevi suggest that BRAF per se does not suffice for the tumor progression. Often mutations in PTEN pathways have been found to cooperate with RAS/RAF to reduce RAS/RAF-mediated senescence.
